Olfml2b (MGI:MGI:2443310)
Organism: Mus musculus
Type: Gene Ontology causal activity model

Annotated activities:
- Olfml2b has extracellular matrix binding [direct assay: PMID 15836428]
- Olfml2b has identical protein binding; input Olfml2b [physical interaction: PMID 15836428]
- Olfml2b acts causally upstream of or within extracellular matrix organization [direct assay: PMID 18757743]
Other statements:
- Olfml2b (located in extracellular matrix) [direct assay: PMID 18757743]